Data on one enzyme class from the literature (BRENDA)

Natural substrates and products:
- geranylhydroquinone + [reduced NADPH-hemoprotein reductase] + O2 -> 3''-hydroxygeranylhydroquinone + [oxidized NADPH-hemoprotein reductase] + H2O; Arnebia euchroma [Wang 2019]
- geranylhydroquinone + [reduced NADPH-hemoprotein reductase] + O2 -> 3''-hydroxygeranylhydroquinone + [oxidized NADPH-hemoprotein reductase] + H2O (likely to be involved in shikonin and dihydroechinofuran biosynthesis); Lithospermum erythrorhizon [Yamamoto. H.; Inoue 2000]

Substrates and products:
- geranylhydroquinone + [reduced NADPH-hemoprotein reductase] + O2 -> 3''-hydroxygeranylhydroquinone + [oxidized NADPH-hemoprotein reductase] + H2O (hydroxylation takes place specifically at position 3'', i.e. at the methyl group involved in the cyclization reaction. The reaction velocity obtained with 3-geranyl-4-hydroxybenzoic acid is more than 100 times lower than that obtained with geranylhydro-quinone; product: proton/proton correlation spectroscopic and proton/proton long-range correlation spectroscopic studies confirm that hydroxylation takes place specifically at position 3''); Lithospermum erythrorhizon [Yamamoto. H.; Inoue 2000]

Cofactors:
- NADPH (required, could not be replaced by NADH, FAD or FMN. The optimal concentration of NADPH for this reaction is between 1 and 5 mM); Lithospermum erythrorhizon [Yamamoto. H.; Inoue 2000]

Activators (+):
- cytochrome P-450 (involved in activity); Lithospermum erythrorhizon [Yamamoto. H.; Inoue 2000]

Inhibitors (-):
- Ancymidol (1 mM, 38% inhibition); Lithospermum erythrorhizon [Yamamoto. H.; Inoue 2000]
- CO (inhibitory effect of CO is reversed by illumination); Lithospermum erythrorhizon [Yamamoto. H.; Inoue 2000]
- cytochrome c (0.01 mM, 96% inhibition); Lithospermum erythrorhizon [Yamamoto. H.; Inoue 2000]
- ketoconazole (1 mM, 62% inhibition); Lithospermum erythrorhizon [Yamamoto. H.; Inoue 2000]
- Metyrapone (1 mM, 14% inhibition); Lithospermum erythrorhizon [Yamamoto. H.; Inoue 2000]

KM:
- 0.0015 mM for geranylhydroquinone (pH 7.4, 30°C, microsomal fraction); Lithospermum erythrorhizon [Yamamoto. H.; Inoue 2000]
- 0.023 mM for geranylhydroquinone (pH 7.5, 28°C); Arnebia euchroma [Wang 2019]

Function:
- physiological function (In CYP76B74 RNA interference hairy roots, shikonin derivative accumulation decreases dramatically. CYP76B74 belongs to the CYP76B subfamily and catalyzes the key hydroxylation step in shikonin biosynthesis with high efficiency); Arnebia euchroma [Wang 2019]

Localisation:
- endoplasmic reticulum; Arnebia euchroma [Wang 2019]
- membrane (protein is anchored to the endoplasmic reticulum membrane); Arnebia euchroma [Wang 2019]
- microsome; Lithospermum erythrorhizon [Yamamoto. H.; Inoue 2000]

Source tissue:
- cell suspension culture; Lithospermum erythrorhizon [Yamamoto. H.; Inoue 2000]
- leaf; Arnebia euchroma [Wang 2019]
- root (hairy root); Arnebia euchroma [Wang 2019]

pH optimum:
- 7.4 (activity in K-phosphate buffer at pH 7.4 is only 40% of that observed in Tris-HCl buffer); Lithospermum erythrorhizon [Yamamoto. H.; Inoue 2000]

pH range:
- 6.7-8.3 (50% of maximal activiyt at pH 6.7 and pH 8.3. Tris-Cl buffer); Lithospermum erythrorhizon [Yamamoto. H.; Inoue 2000]

Temperature optimum:
- 30 °C; Lithospermum erythrorhizon [Yamamoto. H.; Inoue 2000]

Stability:
- addition of glycerol (20%, v/v) to the microsomal fraction before freezing results in the loss of 80% of the activity; Lithospermum erythrorhizon [Yamamoto. H.; Inoue 2000]
- stable against freezing; Lithospermum erythrorhizon [Yamamoto. H.; Inoue 2000]

Storage:
- -70°C, 1 month, microsomal protein retains 82% of the original activity; Lithospermum erythrorhizon [Yamamoto. H.; Inoue 2000]

Enzyme: EC 1.14.14.174: geranylhydroquinone 3''-hydroxylase.
Synonyms: CYP76B74, EC 1.14.13.116, geranylhydroquinone,NADPH:oxygen oxidoreductase (3''-hydroxylating), GHQ 3''-hydroxylase
KEGG pathways: Biosynthesis of secondary metabolites; Ubiquinone and other terpenoid-quinone biosynthesis
MetaCyc pathways: shikonin biosynthesis
Protein:
- Sieb. et Zucc.; Lithospermum erythrorhizon [Yamamoto. H.; Inoue 2000]
- CYP76B74 (A0A3Q9R4N5); Arnebia euchroma [Wang 2019]
Names used:
- CYP76B74; Arnebia euchroma [Wang 2019]
- GHQ 3''-hydroxylase; Lithospermum erythrorhizon [Yamamoto. H.; Inoue 2000]

References:
[Yamamoto. H.; Inoue 2000] Yamamoto. H.; Inoue, K.; Li, S.M.; Heide, L. Geranylhydroquinone 3"-hydroxylase, a cytochrome P-450 monooxygenase from Lithospermum erythrorhizon cell suspension cultures (2000), Planta, 210, 312-317.
[Wang 2019] Wang, S.; Wang, R.; Liu, T.; Lv, C.; Liang, J.; Kang, C.; Zhou, L.; Guo, J.; Cui, G.; Zhang, Y.; Werck-Reichhart, D.; Guo, L.; Huang, L. CYP76B74 catalyzes the 3''-hydroxylation of geranylhydroquinone in shikonin biosynthesis (2019), Plant Physiol., 179, 402-414 .